AMPK-p53-mTOR pathway in metabolic adaptation
The role of p53 in cell metabolism. Xing-ding Zhang, et al. Acta Pharmacol Sin. 2010 Sep;31(9):1208-1212. PMC4002322, F1

The AMPK-p53-mTOR pathway in metabolic adaptation. Activation of p53 by metabolic stress is regulated by AMP-activated protein kinase (AMPK)-dependent phosphorylation and influenced by mammalian target of rapamycin complex1 (mTORC1). p53 further induces AMPK (both directly and indirectly through the sestrins) and activates the expression of tuberous sclerosis complex 2 (TSC2), resulting in the inhibition of mTOR. The activation of p53 may also cause up-regulation of carnitine palmitoyltransferase (CPT1) and enhancement of β-oxidation of fatty acids. p53 regulates expression of damage-regulated autophagy modulator 1 (DRAM1), which in turn induces autophagy. p53 up-regulates guanidinoacetate methyltransferase (GAMT), which regulates the creatine metabolic pathway involved in fatty acid metabolism.

Candidate Homo sapiens genes, from OCR of the figure and alias matching: RHEB, DRAM1, GAMT
